EC 2.7.11.24: mitogen-activated protein kinase (BRENDA) (part 2 of 24)

Protein (continued):
- MAPK (A1ED58), MAPK (A1ED59), A9UJZ9; Salmo salar, Salmo salar Aquagen standard [Hansen 2007]
- MAPK (Q00859) (f. sp. pisi T8 strain); Fusarium solani, Fusarium solani T8 [Li 1997]
- mapk1 (P26696); Xenopus laevis [Posada 1992, Posada 1991, Gotoh 1991]
- MAPK1 (P28482); Homo sapiens [Aronov 2009]
- MAPK1 (P28482), MAPK4 (P31152); Homo sapiens [Gonzalez 1992]
- Mapk1 (P63085); Mus musculus [Canagarajah 1997, Zhang 1994, Payne 1991, Her 1991, Boulton 1991b, Bardwell 2015]
- Mapk1 (P63086); Rattus norvegicus [Xiao 2015]
- Mapk1 (P63086) (Sprague-Dawley rats; Mapk1 (P63086): ERK2; Sprague-Dawley rats); Rattus norvegicus [Buckley 2004]
- MAPK10 (P53779); Homo sapiens [Mohit 1995, Shin 2009]
- Mapk10 (Q61831); Mus musculus [Yang 1997a, Martin 1996]
- Mapk10 (Q61831), Mapk8 (Q91Y86), Mapk9 (Q9WTU6); Mus musculus [Ito 1999]
- Mapk10 (Q61831), Mapk8 (Q91Y86), Mapk9 (Q9WTU6) (male C3H/HeN mice; Mapk10 (Q61831): JNK3; male C3H/HeN mice; Mapk8 (Q91Y86): JNK1; male C3H/HeN mice; Mapk9 (Q9WTU6): JNK2; male C3H/HeN mice); Mus musculus [Kawasaki 2008]
- MAPK11 (Q15759); Homo sapiens [Dunham 1999, Enslen 1998, Stein 1997, Jiang 1996]
- MAPK11 (Q15759), MAPK14 (Q16539); Homo sapiens [Beenstock 2014]
- MAPK12 (P53778); Homo sapiens [Biondi 2003, Maisonneuve 2016]
- MAPK13 (O15264); Homo sapiens [Knebel 2001, Hu 1999, Herbison 1999, Hale 1999, Wang 1997a, Jiang 1997]
- MAPK13 (O15264), MAPK11 (Q15759); Homo sapiens [Kumar 1997, Goedert 1997]
- Mapk13 (Q9WTY9); Rattus norvegicus [Hu 1999]
- Mapk14 (P47811); Mus musculus [Derijard 1995, Wang 1997b, Han 1994]
- Mapk14 (P47811) (C57BL/6 mice); Mus musculus, Mus musculus C57BL/6 [Heinrichsdorff 2008]
- Mapk14 (P47811) (for binding studies the X-ray structure of murine p38alpha is used); Mus musculus [Peifer 2009]
- Mapk14 (P47811) (isozymes alpha, beta, gamma, and delta of p38); Mus musculus [Fitzgerald 2003]
- Mapk14 (P47811), Mapk1 (P63085), Mapk6 (Q61532); Mus musculus [Ershler 1993]
- mapk14 (P47812); Xenopus laevis [Rouse 1994]
- Mapk14 (P70618); Rattus norvegicus [Liu 2008a]
- MAPK14 (Q16539); Homo sapiens [Cogan 2008, Laufer 2008, Pettus 2008, Wurz 2010, Lumeras 2009, Kumar 2013]
- MAPK14 (Q16539) (isozyme p38 MAPKalpha); Homo sapiens [Patel 2008]
- MAPK14 (Q16539) (isozyme p38alpha MAPK); Homo sapiens [Kim 2008]
- MAPK14 (Q95NE7), MAPK13 (Q9N272); Pan troglodytes [Herbison 1999]
- mapk14b (Q9I958); Cyprinus carpio [Hashimoto 2000]
- Mapk2 (Q9M6R8) (MPK2; cv. Alaska no.7, gene PsMPK2); Pisum sativum [Ortiz-Masia 2008]
- Mapk3 (P21708); Rattus norvegicus [Boulton 1991a, Yung 2000, Marquardt 1992, Seger 1991, De Miguel 1991, Boulton 1990]
- Mapk3 (P21708), Mapk1 (P63086) (Mapk3 (P21708): Erk1; Mapk1 (P63086): ERK2); Rattus norvegicus [Chen 2008]
- MAPK3 (P27361); Homo sapiens [Charest 1993, Sakurai 2016]
- MAPK3 (P27361), MAPK1 (P28482); Homo sapiens [Owaki 1992]
- MAPK3 (P27361), MAPK1 (P28482) (MAPK3 (P27361): Erk1; MAPK1 (P28482): ERK2); Homo sapiens [Chen 2008, Liu 2008b]
- MAPK3 (P27361), MAPK1 (P28482), MAPK8 (P45983); Homo sapiens [Choi 2015]
- Mapk6 (P27704); Rattus norvegicus [Boulton 1991b, Bind 2004]
- MAPK6 (Q16659); Homo sapiens [Meloche 1996, Zhu 1994]
- Mapk6 (Q61532); Mus musculus [Turgeon 2000]
- MAPK7 (Q13164); Homo sapiens [Zhou 1995, Lee 1995]
- MAPK8 (P45983); Homo sapiens [Derijard 1995, Derijard 1994, Yao 2009]
- MAPK8 (P45983), MAPK9 (P45984); Homo sapiens [Fleming 2000]
- MAPK8 (P45983), MAPK9 (P45984), MAPK10 (P53779); Homo sapiens [Gupta 1996]
- MAPK8 (P45983), MAPK9 (P45984), MAPK11 (Q15759); Homo sapiens [Bardwell 2015]
- Mapk8 (P49185); Rattus norvegicus [Clerk 1998]
- Mapk8 (P49185), Mapk9 (P49186), Mapk10 (P49187); Rattus norvegicus [Kyriakis 1994]
- mapk8 (Q8QHK8); Xenopus laevis [Yamanaka 2002]
- Mapk8 (Q91Y86); Mus musculus [Whitmarsh 2001, Dong 2000, Yang 1997b, Tournier 1997]
- Mapk8 (Q91Y86), Mapk9 (Q9WTU6) (Mapk8 (Q91Y86): JNK1; Mapk9 (Q9WTU6): JNK2); Mus musculus [Abidi 2008]
- mapk8 (Q9DGD9), mapk14b (Q9DGE1), mapk14a (Q9DGE2); Danio rerio [Fujii 2000]
- mapk8b (O42099), mapk8a (Q90327); Cyprinus carpio [Hashimoto 1997]
- MAPK9 (P45984); Homo sapiens [Sluss 1994, Kallunki 1994]
- MAPK9 (P45984) (JNK2); Homo sapiens [Shaw 2008]
- MMK1 (Q07176); Medicago sativa [Jonak 1993, Duerr 1993]
- MMK2 (Q40353); Medicago sativa [Jonak 1995]
- mpk-1 (P39745); Caenorhabditis elegans [Wu 1994, Lackner 1994]
- MPK1 (Q39021), MPK2 (Q39022); Arabidopsis thaliana [Theologis 2000, Mizoguchi 1994]
- MPK1 (Q40884); Petunia x hybrida [Decroocq-Ferrant 1995]
- mpk2 (B1VK39), B1VK40 (fox-tapeworm; mpk2 (B1VK39): MPK2, cDNA; fox-tapeworm, gene mpk2; B1VK40: MPK2, chromosomal DNA; fox-tapeworm, gene mpk2); Echinococcus multilocularis [Gelmedin 2008]
- MPK3 (Q39023), MPK4 (Q39024), MPK5 (Q39025), MPK6 (Q39026), MPK7 (Q39027); Arabidopsis thaliana [Mizoguchi 1993]
- MPK3 (Q39023), MPK4 (Q39024), MPK6 (Q39026); Arabidopsis thaliana [Leissing 2016]
- MPK3 (Q39023), MPK4 (Q39024), MPK6 (Q39026) (MPK3 (Q39023): ecotype Columbia-0; MPK4 (Q39024): ecotype Columbia-0; MPK6 (Q39026): ecotype Columbia-0); Arabidopsis thaliana [Rayapuram 2018]
- MPK6 (Q39026); Arabidopsis thaliana, Arabidopsis thaliana Col-0 [Han 2014, Kang 2015]
- MPK6 (Q39026) (ecotypes Landsberg erecta (Ler) and Columbia (Col); MPK6 (Q39026): ecotypes Landsberg erecta (Ler) and Columbia (Col)); Arabidopsis thaliana [Kohoutova 2015]
- MPK6 (Q39026), MPK7 (Q39027); Arabidopsis thaliana [Lin 1999]
- NTF3 (Q40517); Nicotiana tabacum [Wilson 1993]
- NTF3 (Q40517), NTF6 (Q40531), NTF4 (Q40532); Nicotiana tabacum [Wilson 1995]
- p38a (O62618); Drosophila melanogaster [Han 1998b]
- p38a (O62618), rl (P40417); Drosophila melanogaster [Biggs 1992]
- p38b (O61443); Drosophila melanogaster [Ashburner 1999, Adachi-Yamada 1999]
- p38b (O61443), p38a (O62618); Drosophila melanogaster [Han 1998a]
- p38b (O61443), p38a (O62618), rl (P40417), bsk (P92208); Drosophila melanogaster [Adams 2000]
- PMK1 (Q92246); Pyricularia grisea [Xu 1996]
- Q06060; Pisum sativum [Stafstrom 1993]
- rl (P40417); Drosophila melanogaster [Biggs 1994]
- SIPK (O04362); Nicotiana tabacum [Ge 2016]
- SLT2 (Q00772); Saccharomyces cerevisiae [Johnston 1994, Mazzoni 1993, Torres 1991]
- SMK1 (P41808); Saccharomyces cerevisiae [Krisak 1994]
- spk1 (P27638); Schizosaccharomyces pombe [Gonzalez 1992, Gotoh 1993, Toda 1991]

References:
[Theologis 2000] Theologis, A.; Ecker, J.R.; Palm, C.J.; et al. Sequence and analysis of chromosome 1 of the plant Arabidopsis thaliana (2000), Nature, 408, 816-820.
[Adams 2000] Adams, M.D.; Celniker, S.E.; Holt, R.A.; Evans, C.A.; Gocayne, J.D.; et al. The genome sequence of Drosophila melanogaster (2000), Science, 287, 2185-2195.
[Boulton 1991a] Boulton, T.G.; Gregory, J.S.; Cobb, M.H. Purification and properties of extracellular signal-regulated kinase 1, an insulin-stimulated microtubule-associated protein 2 kinase (1991), Biochemistry, 30, 278-286.
[Johnston 1994] Johnston, M.; Andrews, S.; Brinkman, R.; Cooper, J.; Ding, H.; Dover, J.; Du, Z.; Favello, A.; Fulton, L.; Gattung, S.; et al. Complete nucleotide sequence of Saccharomyces cerevisiae chromosome VIII (1994), Science, 265, 2077-2082.
[Dunham 1999] Dunham, I.; Shimizu, N.; Roe, B.A.; Chissoe, S.; Hunt, A.R.; Collins, J.E.; Bruskiewich, R.; Beare, D.M.; Clamp, M.; Smink, L.J.; Ainscough, R.; Almeida, J.P.; Babbage, A.; Bagguley, C.; Bailey, J.; Barlow, K.; Bates, K.N.; Beasley, O.; Bird, C.P.; Blakey, S.; Bridgeman, A.M.; Buck, D.; Burgess, J.; Burrill, W.D.; O'Brien, K.P.; et al. The DNA sequence of human chromosome 22 (1999), Nature, 402, 489-495.
[Biggs 1992] Biggs, W.H.; Zipursky, S.L. Primary structure, expression, and signal-dependent tyrosine phosphorylation of a Drosophila homolog of extracellular signal-regulated kinase (1992), Proc. Natl. Acad. Sci. USA, 89, 6295-6299.
[Ershler 1993] Ershler, M.; Nagorskaya, T.V.; Visser, J.W.; Belyavsky, A.V. Novel CDC2-related protein kinases produced in murine hematopoietic stem cells (1993), Gene, 124, 305-306.
[Lin 1999] Lin, X.; Kaul, S.; Rounsley, S.; Shea, T.P.; Benito, M.I.; Town, C.D.; Fujii, C.Y.; Mason, T.; Bowman, C.L.; Barnstead, M.; Feldblyum, T.V.; Buell, C.R.; Ketchum, K.A.; Lee, J.; Ronning, C.M.; Koo, H.L.; Moffat, K.S.; Cronin, L.A.; Shen, M.; Pai, G.; Van Aken, S.; Umayam, L.; Tallon, L.J.; Gill, J.E.; Venter, J.C.; et al. Sequence and analysis of chromosome 2 of the plant Arabidopsis thaliana (1999), Nature, 402, 761-768.
[Knebel 2001] Knebel, A.; Morrice, N.; Cohen, P. A novel method to identify protein kinase substrates: eEF2 kinase is phosphorylated and inhibited by SAPK4/p38delta (2001), EMBO J., 20, 4360-4369.
[Hu 1999] Hu, M.C.; Wang, Y.P.; Mikhail, A.; Qiu, W.R.; Tan, T.H. Murine p38-delta mitogen-activated protein kinase, a developmentally regulated protein kinase that is activated by stress and proinflammatory cytokines (1999), J. Biol. Chem., 274, 7095-7102.
[Herbison 1999] Herbison, C.E.; Sayer, D.C.; Bellgard, M.; Allcock, R.J.; Christiansen, F.T.; Price, P. Structure and polymorphism of two stress-activated protein kinase genes centromeric of the MH: SAPK2a and SAPK4 (1999), DNA Seq., 10, 229-243.
[Hale 1999] Hale, K.K.; Trollinger, D.; Rihanek, M.; Manthey, C.L. Differential expression and activation of p38 mitogen-activated protein kinase alpha, beta, gamma, and delta in inflammatory cell lineages (1999), J. Immunol., 162, 4246-4252.
[Wang 1997a] Wang, X.S.; Diener, K.; Manthey, C.L.; Wang, S.; Rosenzweig, B.; Bray, J.; Delaney, J.; Cole, C.N.; Chan-Hui, P.Y.; Mantlo, N.; Lichenstein, H.S.; Zukowski, M.; Yao, Z. Molecular cloning and characterization of a novel p38 mitogen-activated protein kinase (1997), J. Biol. Chem., 272, 23668-23674.
[Kumar 1997] Kumar, S.; McDonnell, P.C.; Gum, R.J.; Hand, A.T.; Lee, J.C.; Young, P.R. Novel homologues of CSBP/p38 MAP kinase: activation, substrate specificity and sensitivity to inhibition by pyridinyl imidazoles (1997), Biochem. Biophys. Res. Commun., 235, 533-538.
[Jiang 1997] Jiang, Y.; Gram, H.; Zhao, M.; New, L.; Gu, J.; Feng, L.; Di Padova, F.; Ulevitch, R.J.; Han, J. Characterization of the structure and function of the fourth member of p38 group mitogen-activated protein kinases, p38delta (1997), J. Biol. Chem., 272, 30122-30128.
[Goedert 1997] Goedert, M.; Cuenda, A.; Craxton, M.; Jakes, R.; Cohen, P. Activation of the novel stress-activated protein kinase SAPK4 by cytokines and cellular stresses is mediated by SKK3 (MKK6); comparison of its substrate specificity with that of other SAP kinases (1997), EMBO J., 16, 3563-3571.
[Hashimoto 1997] Hashimoto, H.; Matsuo, Y.; Yokoyama, Y.; Toyohara, H.; Sakaguchi, M. Structure and expression of carp mitogen-activated protein kinases homologous to mammalian JNK/SAPK (1997), J. Biochem., 122, 381-386.
[Ashburner 1999] Ashburner, M.; Misra, S.; Roote, J.; et al. An exploration of the sequence of a 2.9-Mb region of the genome of Drosophila melanogaster: the Adh region (1999), Genetics, 153, 179-219.
[Adachi-Yamada 1999] Adachi-Yamada, T.; Nakamura, M.; Irie, K.; Tomoyasu, Y.; Sano, Y.; Mori, E.; Goto, S.; Ueno, N.; Nishida, Y.; Matsumoto, K. P38 mitogen-activated protein kinase can be involved in transforming growth factor beta superfamily signal transduction in Drosophila wing morphogenesis (1999), Mol. Cell. Biol., 19, 2322-2329.
[Han 1998a] Han, Z.S.; Enslen, H.; Hu, X.; Meng, X.; Wu, I.H.; Barrett, T.; Davis, R.J.; Ip, Y.T. A conserved p38 mitogen-activated protein kinase pathway regulates Drosophila immunity gene expression (1998), Mol. Cell. Biol., 18, 3527-3539.
[Han 1998b] Han, S.J.; Choi, K.Y.; Brey, P.T.; Lee, W.J. Molecular cloning and characterization of a Drosophila p38 mitogen-activated protein kinase (1998), J. Biol. Chem., 273, 369-374.
[Yung 2000] Yung, Y.; Yao, Z.; Hanoch, T.; Seger, R. ERK1b, a 46-kDa ERK isoform that is differentially regulated by MEK (2000), J. Biol. Chem., 275, 15799-15808.
[Marquardt 1992] Marquardt, B.; Stabel, S. Sequence of a rat cDNA encoding the ERK1-MAP kinase (1992), Gene, 120, 297-299.
[Seger 1991] Seger, R.; Ahn, N.G.; Boulton, T.G.; Yancopoulos, G.D.; Panayotatos, N.; Radziejewska, E.; Ericsson, L.; Bratlien, R.L.; Cobb, M.H.; Krebs, E.G. Microtubule-associated protein 2 kinases, ERK1 and ERK2, undergo autophosphorylation on both tyrosine and threonine residues: implications for their mechanism of activation (1991), Proc. Natl. Acad. Sci. USA, 88, 6142-6146.
[De Miguel 1991] De Miguel, C.; Kligman, D.; Patel, J.; Detera-Wadleigh, S.D. Molecular analysis of microtubule-associated protein-2 kinase cDNA from mouse and rat brain (1991), DNA Cell Biol., 10, 505-514.
[Boulton 1990] Boulton, T.G.; Yancopoulos, G.D.; Gregory, J.S.; Slaughter, C.; Moomaw, C.; Hsu, J.; Cobb, M.H. An insulin-stimulated protein kinase similar to yeast kinases involved in cell cycle control (1990), Science, 249, 64-67.
[Posada 1992] Posada, J.; Cooper, J.A. Requirements for phosphorylation of MAP kinase during meiosis in Xenopus oocytes (1992), Science, 255, 212-215.
[Posada 1991] Posada, J.; Sanghera, J.; Pelech, S.; Aebersold, R.; Cooper, J.A. Tyrosine phosphorylation and activation of homologous protein kinases during oocyte maturation and mitogenic activation of fibroblasts (1991), Mol. Cell. Biol., 11, 2517-2528.
[Gotoh 1991] Gotoh, Y.; Moriyama, K.; Matsuda, S.; Okumura, E.; Kishimoto, T.; Kawasaki, H.; Suzuki, K.; Yahara, I.; Sakai, H.; Nishida, E. Xenopus M phase MAP kinase: isolation of its cDNA and activation by MPF (1991), EMBO J., 10, 2661-2668.
[Charest 1993] Charest, D.L.; Mordret, G.; Harder, K.W.; Jirik, F.; Pelech, S.L. Molecular cloning, expression, and characterization of the human mitogen-activated protein kinase p44erk1 (1993), Mol. Cell. Biol., 13, 4679-4690.
[Owaki 1992] Owaki, H.; Makar, R.; Boulton, T.G.; Cobb, M.H.; Geppert, T.D. Extracellular signal-regulated kinases in T cells: characterization of human ERK1 and ERK2 cDNAs (1992), Biochem. Biophys. Res. Commun., 182, 1416-1422.
[Gonzalez 1992] Gonzalez, F.A.; Raden, D.L.; Rigby, M.R.; Davis, R.J. Heterogeneous expression of four MAP kinase isoforms in human tissues (1992), FEBS Lett., 304, 170-178.
[Gotoh 1993] Gotoh, Y.; Nishida, E.; Shimanuki, M.; Toda, T.; Imai, Y.; Yamamoto, M. Schizosaccharomyces pombe Spk1 is a tyrosine-phosphorylated protein functionally related to Xenopus mitogen-activated protein kinase (1993), Mol. Cell. Biol., 13, 6427-6434.
[Toda 1991] Toda, T.; Shimanuki, M.; Yanagida, M. Fission yeast genes that confer resistance to staurosporine encode an AP-1-like transcription factor and a protein kinase related to the mammalian ERK1/MAP2 and budding yeast FUS3 and KSS1 kinases (1991), Genes Dev., 5, 60-73.
[Canagarajah 1997] Canagarajah, B.J.; Khokhlatchev, A.; Cobb, M.H.; Goldsmith, E.J. Activation mechanism of the MAP kinase ERK2 by dual phosphorylation (1997), Cell, 90, 859-869.
[Zhang 1994] Zhang, F.; Strand, A.; Robbins, D.; Cobb, M.H.; Goldsmith, E.J. Atomic structure of the MAP kinase ERK2 at 2.3 A resolution (1994), Nature, 367, 704-711.
[Payne 1991] Payne, D.M.; Rossomando, A.J.; Martino, P.; Erickson, A.K.; Her, J.H.; Shabanowitz, J.; Hunt, D.F.; Weber, M.J.; Sturgill, T.W. Identification of the regulatory phosphorylation sites in pp42/mitogen-activated protein kinase (MAP kinase) (1991), EMBO J., 10, 885-892.
[Her 1991] Her, J.H.; Wu, J.; Rall, T.B.; Sturgill, T.W.; Weber, M.J. Sequence of pp42/MAP kinase, a serine/threonine kinase regulated by tyrosine phosphorylation (1991), Nucleic Acids Res., 19, 3743.
[Boulton 1991b] Boulton, T.G.; Nye, S.H.; Robbins, D.J.; Ip, N.Y.; Radziejewska, E.; Morgenbesser, S.D.; DePinho, R.A.; Panayotatos, N.; Cobb, M.H.; Yancopoulos, G.D. ERKs: a family of protein-serine/threonine kinases that are activated and tyrosine phosphorylated in response to insulin and NGF (1991), Cell, 65, 663-675.
[Wu 1994] Wu, Y.; Han, M. Suppression of activated Let-60 ras protein defines a role of Caenorhabditis elegans Sur-1 MAP kinase in vulval differentiation (1994), Genes Dev., 8, 147-159.
[Lackner 1994] Lackner, M.R.; Kornfeld, K.; Miller, L.M.; Horvitz, H.R.; Kim, S.K. A MAP kinase homolog, mpk-1, is involved in ras-mediated induction of vulval cell fates in Caenorhabditis elegans (1994), Genes Dev., 8, 160-173.
[Biggs 1994] Biggs, W.H.; Zavitz, K.H.; Dickson, B.; van der Straten, A.; Brunner, D.; Hafen, E.; Zipursky, S.L. The Drosophila rolled locus encodes a MAP kinase required in the sevenless signal transduction pathway (1994), EMBO J., 13, 1628-1635.
[Krisak 1994] Krisak, L.; Strich, R.; Winters, R.S.; Hall, J.P.; Mallory, M.J.; Kreitzer, D.; Tuan, R.S.; Winter, E. SMK1, a developmentally regulated MAP kinase, is required for spore wall assembly in Saccharomyces cerevisiae (1994), Genes Dev., 8, 2151-2161.
[Fleming 2000] Fleming, Y.; Armstrong, C.G.; Morrice, N.; Paterson, A.; Goedert, M.; Cohen, P. Synergistic activation of stress-activated protein kinase 1/c-Jun N-terminal kinase (SAPK1/JNK) isoforms by mitogen-activated protein kinase kinase 4 (MKK4) and MKK7 (2000), Biochem. J., 352, 145-154.
[Gupta 1996] Gupta, S.; Barrett, T.; Whitmarsh, A.J.; Cavanagh, J.; Sluss, H.K.; Derijard, B.; Davis, R.J. Selective interaction of JNK protein kinase isoforms with transcription factors (1996), EMBO J., 15, 2760-2770.
[Derijard 1995] Derijard, B.; Raingeaud, J.; Barrett, T.; Wu, I.H.; Han, J.; Ulevitch, R.J.; Davis, R.J. Independent human MAP-kinase signal transduction pathways defined by MEK and MKK isoforms (1995), Science, 267, 682-685.
[Derijard 1994] Derijard, B.; Hibi, M.; Wu, I.H.; Barrett, T.; Su, B.; Deng, T.; Karin, M.; Davis, R.J. JNK1: a protein kinase stimulated by UV light and Ha-Ras that binds and phosphorylates the c-Jun activation domain (1994), Cell, 76, 1025-1037.
[Sluss 1994] Sluss, H.K.; Barrett, T.; Derijard, B.; Davis, R.J. Signal transduction by tumor necrosis factor mediated by JNK protein kinases (1994), Mol. Cell. Biol., 14, 8376-8384.
[Kallunki 1994] Kallunki, T.; Su, B.; Tsigelny, I.; Sluss, H.K.; Derijard, B.; Moore, G.; Davis, R.; Karin, M. JNK2 contains a specificity-determining region responsible for efficient c-Jun binding and phosphorylation (1994), Genes Dev., 8, 2996-3007.
[Wang 1997b] Wang, Z.; Harkins, P.C.; Ulevitch, R.J.; Han, J.; Cobb, M.H.; Goldsmith, E.J. The structure of mitogen-activated protein kinase p38 at 2.1-A resolution (1997), Proc. Natl. Acad. Sci. USA, 94, 2327-2332.
[Han 1994] Han, J.; Lee, J.D.; Bibbs, L.; Ulevitch, R.J. A MAP kinase targeted by endotoxin and hyperosmolarity in mammalian cells (1994), Science, 265, 808-811.
[Rouse 1994] Rouse, J.; Cohen, P.; Trigon, S.; Morange, M.; Alonso-Llamazares, A.; Zamanillo, D.; Hunt, T.; Nebreda, A.R. A novel kinase cascade triggered by stress and heat shock that stimulates MAPKAP kinase-2 and phosphorylation of the small heat shock proteins (1994), Cell, 78, 1027-1037.
[Clerk 1998] Clerk, A.; Fuller, S.J.; Michael, A.; Sugden, P.H. Stimulation of "stress-regulated" mitogen-activated protein kinases (stress-activated protein kinases/c-Jun N-terminal kinases and p38-mitogen-activated protein kinases) in perfused rat hearts by oxidative and other stresses (1998), J. Biol. Chem., 273, 7228-7234.
[Kyriakis 1994] Kyriakis, J.M.; Banerjee, P.; Nikolakaki, E.; Dai, T.; Rubie, E.A.; Ahmad, M.F.; Avruch, J.; Woodgett, J.R. The stress-activated protein kinase subfamily of c-Jun kinases (1994), Nature, 369, 156-160.
[Mohit 1995] Mohit, A.A.; Martin, J.H.; Miller, C.A. P493F12 kinase: a novel MAP kinase expressed in a subset of neurons in the human nervous system (1995), Neuron, 14, 67-78.
[Mazzoni 1993] Mazzoni, C.; Zarov, P.; Rambourg, A.; Mann, C. The SLT2 (MPK1) MAP kinase homolog is involved in polarized cell growth in Saccharomyces cerevisiae (1993), J. Cell. Biol., 123, 1821-1833.
[Torres 1991] Torres, L.; Martin, H.; Garcia-Saez, M.I.; Arroyo, J.; Molina, M.; Sanchez, M.; Nombela, C. A protein kinase gene complements the lytic phenotype of Saccharomyces cerevisiae lyt2 mutants (1991), Mol. Microbiol., 5, 2845-2854.
[Li 1997] Li, D.; Rogers, L.; Kolattukudy, P.E. Cloning and expression of cDNA encoding a mitogen-activated protein kinase from a phytopathogenic filamentous fungus (1997), Gene, 195, 161-166.
[Stafstrom 1993] Stafstrom, J.P.; Altschuler, M.; Anderson, D.H. Molecular cloning and expression of a MAP kinase homologue from pea (1993), Plant Mol. Biol., 22, 83-90.
[Jonak 1993] Jonak, C.; Pay, A.; Bogre, L.; Hirt, H.; Heberle-Bors, E. The plant homologue of MAP kinase is expressed in a cell cycle-dependent and organ-specific manner (1993), Plant J., 3, 611-617.
[Duerr 1993] Duerr, B.; Gawienowski, M.; Ropp, T.; Jacobs, T. MsERK1: a mitogen-activated protein kinase from a flowering plant (1993), Plant Cell, 5, 87-96.
[Zhou 1995] Zhou, G.; Bao, Z.Q.; Dixon, J.E. Components of a new human protein kinase signal transduction pathway (1995), J. Biol. Chem., 270, 12665-12669.
[Lee 1995] Lee, J.D.; Ulevitch, R.J.; Han, J. Primary structure of BMK1: a new mammalian map kinase (1995), Biochem. Biophys. Res. Commun., 213, 715-724.
[Enslen 1998] Enslen, H.; Raingeaud, J.; Davis, R.J. Selective activation of p38 mitogen-activated protein (MAP) kinase isoforms by the MAP kinase kinases MKK3 and MKK6 (1998), J. Biol. Chem., 273, 1741-1748.
[Stein 1997] Stein, B.; Yang, M.X.; Young, D.B.; Janknecht, R.; Hunter, T.; Murray, B.W.; Barbosa, M.S. P38-2, a novel mitogen-activated protein kinase with distinct properties (1997), J. Biol. Chem., 272, 19509-19517.
[Jiang 1996] Jiang, Y.; Chen, C.; Li, Z.; Guo, W.; Gegner, J.A.; Lin, S.; Han, J. Characterization of the structure and function of a new mitogen-activated protein kinase (p38beta) (1996), J. Biol. Chem., 271, 17920-17926.
[Meloche 1996] Meloche, S.; Beatty, B.G.; Pellerin, J. Primary structure, expression and chromosomal locus of a human homolog of rat ERK3 (1996), Oncogene, 13, 1575-1579.
[Zhu 1994] Zhu, A.X.; Zhao, Y.; Moller, D.E.; Flier, J.S. Cloning and characterization of p97MAPK, a novel human homolog of rat ERK-3 (1994), Mol. Cell. Biol., 14, 8202-8211.
[Mizoguchi 1994] Mizoguchi, T.; Gotoh, Y.; Nishida, E.; Yamaguchi-Shinozaki, K.; Hayashida, N.; Iwasaki, T.; Kamada, H.; Shinozaki, K. Characterization of two cDNAs that encode MAP kinase homologues in Arabidopsis thaliana and analysis of the possible role of auxin in activating such kinase activities in cultured cells (1994), Plant J., 5, 111-122.
[Mizoguchi 1993] Mizoguchi, T.; Hayashida, N.; Yamaguchi-Shinozaki, K.; Kamada, H.; Shinozaki, K. ATMPKs: a gene family of plant MAP kinases in Arabidopsis thaliana (1993), FEBS Lett., 336, 440-444.
[Jonak 1995] Jonak, C.; Kiegerl, S.; Lloyd, C.; Chan, J.; Hirt, H. MMK2, a novel alfalfa MAP kinase, specifically complements the yeast MPK1 function (1995), Mol. Gen. Genet., 248, 686-694.
[Wilson 1995] Wilson, C.; Anglmayer, R.; Vicente, O.; Heberle-Bors, E. Molecular cloning, functional expression in Escherichia coli, and characterization of multiple mitogen-activated-protein kinases from tobacco (1995), Eur. J. Biochem., 233, 249-257.
[Wilson 1993] Wilson, C.; Eller, N.; Gartner, A.; Vicente, O.; Heberle-Bors, E. Isolation and characterization of a tobacco cDNA clone encoding a putative MAP kinase (1993), Plant Mol. Biol., 23, 543-551.
[Decroocq-Ferrant 1995] Decroocq-Ferrant, V.; Decroocq, S.; Van Went, J.; Schmidt, E.; Kreis, M. A homologue of the MAP/ERK family of protein kinase genes is expressed in vegetative and in female reproductive organs of Petunia hybrida (1995), Plant Mol. Biol., 27, 339-350.
[Turgeon 2000] Turgeon, B.; Saba-El-Leil, M.K.; Meloche, S. Cloning and characterization of mouse extracellular-signal-regulated protein kinase 3 as a unique gene product of 100 kDa (2000), Biochem. J., 346, 169-175.
[Ito 1999] Ito, M.; Yoshioka, K.; Akechi, M.; Yamashita, S.; Takamatsu, N.; Sugiyama, K.; Hibi, M.; Nakabeppu, Y.; Shiba, T.; Yamamoto, K.I. JSAP1, a novel jun N-terminal protein kinase (JNK)-binding protein that functions as a Scaffold factor in the JNK signaling pathway (1999), Mol. Cell. Biol., 19, 7539-7548.
[Yang 1997a] Yang, D.D.; Kuan, C.Y.; Whitmarsh, A.J.; Rincon, M.; Zheng, T.S.; Davis, R.J.; Rakic, P.; Flavell, R.A. Absence of excitotoxicity-induced apoptosis in the hippocampus of mice lacking the Jnk3 gene (1997), Nature, 389, 865-870.
[Martin 1996] Martin, J.H.; Mohit, A.A.; Miller, C.A. Developmental expression in the mouse nervous system of the p493F12 SAP kinase (1996), Brain Res. Mol. Brain Res., 35, 47-57.
[Yamanaka 2002] Yamanaka, H.; Moriguchi, T.; Masuyama, N.; Kusakabe, M.; Hanafusa, H.; Takada, R.; Takada, S.; Nishida, E. JNK functions in the non-canonical Wnt pathway to regulate convergent extension movements in vertebrates (2002), EMBO Rep., 3, 69-75.
[Whitmarsh 2001] Whitmarsh, A.J.; Kuan, C.Y.; Kennedy, N.J.; Kelkar, N.; Haydar, T.F.; Mordes, J.P.; Appel, M.; Rossini, A.A.; Jones, S.N.; Flavell, R.A.; Rakic, P.; Davis, R.J. Requirement of the JIP1 scaffold protein for stress-induced JNK activation (2001), Genes Dev., 15, 2421-2432.
[Dong 2000] Dong, C.; Yang, D.D.; Tournier, C.; Whitmarsh, A.J.; Xu, J.; Davis, R.J.; Flavell, R.A. JNK is required for effector T-cell function but not for T-cell activation (2000), Nature, 405, 91-94.
[Yang 1997b] Yang, D.; Tournier, C.; Wysk, M.; Lu, H.T.; Xu, J.; Davis, R.J.; Flavell, R.A. Targeted disruption of the MKK4 gene causes embryonic death, inhibition of c-Jun NH2-terminal kinase activation, and defects in AP-1 transcriptional activity (1997), Proc. Natl. Acad. Sci. USA, 94, 3004-3009.
[Tournier 1997] Tournier, C.; Whitmarsh, A.J.; Cavanagh, J.; Barrett, T.; Davis, R.J. Mitogen-activated protein kinase kinase 7 is an activator of the c-Jun NH2-terminal kinase (1997), Proc. Natl. Acad. Sci. USA, 94, 7337-7342.
[Xu 1996] Xu, J.R.; Hamer, J.E. MAP kinase and cAMP signaling regulate infection structure formation and pathogenic growth in the rice blast fungus Magnaporthe grisea (1996), Genes Dev., 10, 2696-2706.
[Fujii 2000] Fujii, R.; Yamashita, S.; Hibi, M.; Hirano, T. Asymmetric p38 activation in zebrafish: its possible role in symmetric and synchronous cleavage (2000), J. Cell. Biol., 150, 1335-1348.
[Hashimoto 2000] Hashimoto, H.; Fukuda, M.; Matsuo, Y.; Yokoyama, Y.; Nishida, E.; Toyohara, H.; Sakaguchi, M. Identification of a nuclear export signal in MKK6, an activator of the carp p38 mitogen-activated protein kinases (2000), Eur. J. Biochem., 267, 4362-4371.
[Biondi 2003] Biondi, R.M.; Nebreda, A.R. Signalling specificity of Ser/Thr protein kinases through docking-site-mediated interactions (2003), Biochem. J., 372, 1-13.
[Buckley 2004] Buckley, C.T.; Sekiya, F.; Kim, Y.J.; Rhee, S.G.; Caldwell, K.K. Identification of phospholipase C-gamma1 as a mitogen-activated protein kinase substrate (2004), J. Biol. Chem., 279, 41807-41814.
[Bind 2004] Bind, E.; Kleyner, Y.; Skowronska-Krawczyk, D.; Bien, E.; Dynlacht, B.D.; Sanchez, I. A novel mechanism for mitogen-activated protein kinase localization (2004), Mol. Biol. Cell, 15, 4457-4466.
[Fitzgerald 2003] Fitzgerald, C.E.; Patel, S.B.; Becker, J.W.; Cameron, P.M.; Zaller, D.; Pikounis, V.B.; O'Keefe, S.J.; Scapin, G. Structural basis for p38alpha MAP kinase quinazolinone and pyridol-pyrimidine inhibitor specificity (2003), Nat. Struct. Biol., 10, 764-769.
[Hansen 2007] Hansen, T.E.; Jorgensen, J.B. Cloning and characterisation of p38 MAP kinase from Atlantic salmon A kinase important for regulating salmon TNF-2 and IL-1beta expression (2007), Mol. Immunol., 44, 3137-3146.
[Kawasaki 2008] Kawasaki, T.; Choudhry, M.A.; Schwacha, M.G.; Fujimi, S.; Lederer, J.A.; Bland, K.I.; Chaudry, I.H. Trauma-hemorrhage inhibits splenic dendritic cell proinflammatory cytokine production via a mitogen-activated protein kinase process (2008), Am. J. Physiol. Cell Physiol., 294, C754-C764.
[Patel 2008] Patel, R.; Lebrun, L.A.; Wang, S.; Howett, L.J.; Thompson, P.A.; Appleman, J.R.; Li, B. ATLAS - a high-throughput affinity-based screening technology for soluble proteins: technology application using p38 MAP kinase (2008), Assay Drug Dev. Technol., 6, 55-68.
[Gelmedin 2008] Gelmedin, V.; Caballero-Gamiz, R.; Brehm, K. Characterization and inhibition of a p38-like mitogen-activated protein kinase (MAPK) from Echinococcus multilocularis: antiparasitic activities of p38 MAPK inhibitors (2008), Biochem. Pharmacol., 76, 1068-1081.
[Liu 2008a] Liu, C.; Lin, J.; Pitt, S.; Zhang, R.F.; Sack, J.S.; Kiefer, S.E.; Kish, K.; Doweyko, A.M.; Zhang, H.; Marathe, P.H.; Trzaskos, J.; Mckinnon, M.; Dodd, J.H.; Barrish, J.C.; Schieven, G.L.; Leftheris, K. Benzothiazole based inhibitors of p38alpha MAP kinase (2008), Bioorg. Med. Chem. Lett., 18, 1874-1879.
[Cogan 2008] Cogan, D.A.; Aungst, R.; Breinlinger, E.C.; Fadra, T.; Goldberg, D.R.; Hao, M.H.; Kroe, R.; Moss, N.; Pargellis, C.; Qian, K.C.; Swinamer, A.D. Structure-based design and subsequent optimization of 2-tolyl-(1,2,3-triazol-1-yl-4-carboxamide) inhibitors of p38 MAP kinase (2008), Bioorg. Med. Chem. Lett., 18, 3251-3255.
[Kim 2008] Kim, D.K.; Lim, J.H.; Lee, J.A.; Dewang, P.M. Synthesis and biological evaluation of trisubstituted imidazole derivatives as inhibitors of p38alpha mitogen-activated protein kinase (2008), Bioorg. Med. Chem. Lett., 18, 4006-4010.
[Heinrichsdorff 2008] Heinrichsdorff, J.; Luedde, T.; Perdiguero, E.; Nebreda, A.R.; Pasparakis, M. p38alpha MAPK inhibits JNK activation and collaborates with IkappaB kinase 2 to prevent endotoxin-induced liver failure (2008), EMBO Rep., 9, 1048-1054.
[Chen 2008] Chen, L.; Liu, L.; Huang, S. Cadmium activates the mitogen-activated protein kinase (MAPK) pathway via induction of reactive oxygen species and inhibition of protein phosphatases 2A and 5 (2008), Free Radic. Biol. Med., 45, 1035-1044.
[Liu 2008b] Liu, W.; Liang, Q.; Balzar, S.; Wenzel, S.; Gorska, M.; Alam, R. Cell-specific activation profile of extracellular signal-regulated kinase 1/2, Jun N-terminal kinase, and p38 mitogen-activated protein kinases in asthmatic airways (2008), J. Allergy Clin. Immunol., 121, 893-902.e2.
[Abidi 2008] Abidi, P.; Zhang, H.; Zaidi, S.M.; Shen, W.J.; Leers-Sucheta, S.; Cortez, Y.; Han, J.; Azhar, S. Oxidative stress-induced inhibition of adrenal steroidogenesis requires participation of p38 mitogen-activated protein kinase signaling pathway (2008), J. Endocrinol., 198, 193-207.
[Laufer 2008] Laufer, S.A.; Hauser, D.R.; Domeyer, D.M.; Kinkel, K.; Liedtke, A.J. Design, synthesis, and biological evaluation of novel tri- and tetrasubstituted imidazoles as highly potent and specific ATP-mimetic inhibitors of p38 MAP kinase: focus on optimized interactions with the enzymes surface-exposed front region (2008), J. Med. Chem., 51, 4122-4149.
[Pettus 2008] Pettus, L.H.; Xu, S.; Cao, G.Q.; Chakrabarti, P.P.; Rzasa, R.M.; Sham, K.; Wurz, R.P.; Zhang, D.; Middleton, S.; Henkle, B.; Plant, M.H.; Saris, C.J.; Sherman, L.; Wong, L.M.; Powers, D.A.; Tudor, Y.; Yu, V.; Lee, M.R.; Syed, R.; Hsieh, F.; Tasker, A.S. 3-amino-7-phthalazinylbenzoisoxazoles as a novel class of potent, selective, and orally available inhibitors of p38alpha mitogen-activated protein kinase (2008), J. Med. Chem., 51, 6280-6292.
[Shaw 2008] Shaw, D.; Wang, S.M.; Villasenor, A.G.; Tsing, S.; Walter, D.; Browner, M.F.; Barnett, J.; Kuglstatter, A. The crystal structure of JNK2 reveals conformational flexibility in the MAP kinase insert and indicates its involvement in the regulation of catalytic activity (2008), J. Mol. Biol., 383, 885-893.
[Ortiz-Masia 2008] Ortiz-Masia, D.; Perez-Amador, M.A.; Carbonell, P.; Aniento, F.; Carbonell, J.; Marcote, M.J. Characterization of PsMPK2, the first C1 subgroup MAP kinase from pea (Pisum sativum L.) (2008), Planta, 227, 1333-1342.
[Shin 2009] Shin, Y.; Chen, W.; Habel, J.; Duckett, D.; Ling, Y.Y.; Koenig, M.; He, Y.; Vojkovsky, T.; LoGrasso, P.; Kamenecka, T.M. Synthesis and SAR of piperazine amides as novel c-jun N-terminal kinase (JNK) inhibitors (2009), Bioorg. Med. Chem. Lett., 19, 3344-3347.
[Wurz 2010] Wurz, R.P.; Pettus, L.H.; Henkle, B.; Sherman, L.; Plant, M.; Miner, K.; McBride, H.J.; Wong, L.M.; Saris, C.J.; Lee, M.R.; Chmait, S.; Mohr, C.; Hsieh, F.; Tasker, A.S. Part 2: Structure-activity relationship (SAR) investigations of fused pyrazoles as potent, selective and orally available inhibitors of p38alpha mitogen-activated protein kinase (2010), Bioorg. Med. Chem. Lett., 20, 1680-1684.
[Yao 2009] Yao, K.; Cho, Y.Y.; Bode, A.M.; Vummenthala, A.; Park, J.G.; Liu, K.; Pang, Y.P.; Dong, Z. A selective small-molecule inhibitor of c-Jun N-terminal kinase 1 (2009), FEBS Lett., 583, 2208-2212.
[Lumeras 2009] Lumeras, W.; Caturla, F.; Vidal, L.; Esteve, C.; Balague, C.; Orellana, A.; Dominguez, M.; Roca, R.; Huerta, J.M.; Godessart, N.; Vidal, B. Design, synthesis, and structure-activity relationships of aminopyridine N-oxides, a novel scaffold for the potent and selective inhibition of p38 mitogen activated protein kinase (2009), J. Med. Chem., 52, 5531-5545.
[Aronov 2009] Aronov, A.M.; Tang, Q.; Martinez-Botella, G.; Bemis, G.W.; Cao, J.; Chen, G.; Ewing, N.P.; Ford, P.J.; Germann, U.A.; Green, J.; Hale, M.R.; Jacobs, M.; Janetka, J.W.; Maltais, F.; Markland, W.; Namchuk, M.N.; Nanthakumar, S.; Poondru, S.; Straub, J.; ter Haar, E.; Xie, X. Structure-guided design of potent and selective pyrimidylpyrrole inhibitors of extracellular signal-regulated kinase (ERK) using conformational control (2009), J. Med. Chem., 52, 6362-6368.
[Peifer 2009] Peifer, C.; Abadleh, M.; Bischof, J.; Hauser, D.; Schattel, V.; Hirner, H.; Knippschild, U.; Laufer, S. 3,4-Diaryl-isoxazoles and -imidazoles as potent dual inhibitors of p38alpha mitogen activated protein kinase and casein kinase 1delta (2009), J. Med. Chem., 52, 7618-7630.
[Xiao 2015] Xiao, Y.; Warner, L.R.; Latham, M.P.; Ahn, N.G.; Pardi, A. Structure-based assignment of Ile, Leu, and Val methyl groups in the active and inactive forms of the mitogen-activated protein kinase extracellular signal-regulated kinase 2 (2015), Biochemistry, 54, 4307-4319.
[Leissing 2016] Leissing, F.; Nomoto, M.; Bocola, M.; Schwaneberg, U.; Tada, Y.; Conrath, U.; Beckers, G.J. Substrate thiophosphorylation by Arabidopsis mitogen-activated protein kinases (2016), BMC Plant Biol., 16, 48.
[Sakurai 2016] Sakurai, T.; Yoshiga, D.; Ariyoshi, W.; Okinaga, T.; Kiyomiya, H.; Furuta, J.; Yoshioka, I.; Tominaga, K.; Nishihara, T. Essential role of mitogen-activated protein kinases in IL-17A-induced MMP-3 expression in human synovial sarcoma cells (2016), BMC Res. Notes, 9, 68.
[Kumar 2013] Kumar, G.; Zettl, H.; Page, R.; Peti, W. Structural basis for the regulation of the mitogen-activated protein (MAP) kinase p38alpha by the dual specificity phosphatase 16 MAP kinase binding domain in solution (2013), J. Biol. Chem., 288, 28347-28356.
[Beenstock 2014] Beenstock, J.; Ben-Yehuda, S.; Melamed, D.; Admon, A.; Livnah, O.; Ahn, N.; Engelberg, D. The p38beta mitogen-activated protein kinase possesses an intrinsic autophosphorylation activity, generated by a short region composed of the alpha-G helix and MAPK insert (2014), J. Biol. Chem., 289, 23546-23556.
[Bardwell 2015] Bardwell, A.J.; Bardwell, L. Two hydrophobic residues can determine the specificity of mitogen-activated protein kinase docking interactions (2015), J. Biol. Chem., 290, 26661-26674.
[Maisonneuve 2016] Maisonneuve, P.; Caillet-Saguy, C.; Vaney, M.; Bibi-Zainab, E.; Sawyer, K.; Raynal, B.; Haouz, A.; Delepierre, M.; Lafon, M.; Cordier, F.; Wolff, N. Molecular basis of the interaction of the human protein tyrosine phosphatase non-receptor type 4 (PTPN4) with the mitogen-activated protein kinase p38gamma (2016), J. Biol. Chem., 291, 16699-16708.
[Han 2014] Han, S.; Wang, C.; Wang, W.; Jiang, J. Mitogen-activated protein kinase 6 controls root growth in Arabidopsis by modulating Ca2+-based Na+ flux in root cell under salt stress (2014), J. Plant Physiol., 171, 26-34.
[Choi 2015] Choi, Y.H.; Yang, D.J.; Kulkarni, A.; Moh, S.H.; Kim, K.W. Mycosporine-like amino acids promote wound healing through focal adhesion kinase (FAK) and mitogen-activated protein kinases (MAP kinases) signaling pathway in keratinocytes (2015), Mar. Drugs, 13, 7055-7066.
[Kohoutova 2015] Kohoutova, L.; Kourova, H.; Nagy, S.K.; Volc, J.; Halada, P.; Meszaros, T.; Meskiene, I.; Boegre, L.; Binarova, P. The Arabidopsis mitogen-activated protein kinase 6 is associated with gamma-tubulin on microtubules, phosphorylates EB1c and maintains spindle orientation under nitrosative stress (2015), New Phytol., 207, 1061-1074.
[Kang 2015] Kang, S.; Yang, F.; Li, L.; Chen, H.; Chen, S.; Zhang, J. The Arabidopsis transcription factor brassinosteroid insensitive1-ethyl methanesulfonate-suppressor1 is a direct substrate of mitogen-activated protein kinase6 and regulates immunity (2015), Plant Physiol., 167, 1076-1086.
[Ge 2016] Ge, Y.; Xiang, Q.; Wagner, C.; Zhang, D.; Xie, Z.; Staehelin, C. The type 3 effector NopL of Sinorhizobium sp. strain NGR234 is a mitogen-activated protein kinase substrate (2016), J. Exp. Bot., 67, 2483-2494 .
[Rayapuram 2018] Rayapuram, N.; Bigeard, J.; Alhoraibi, H.; Bonhomme, L.; Hesse, A.; Vinh, J.; Hirt, H.; Pflieger, D. Quantitative phosphoproteomic analysis reveals shared and specific targets of Arabidopsis mitogen-activated protein kinases (MAPKs) MPK3, MPK4, and MPK6 (2018), Mol. Cell. Proteomics, 17, 61-80 .